Organism: Homo sapiens

Regulation collected from pathway and interaction resources:
PPARG (Peroxisome proliferator-activated receptor gamma) induces transcription of [this gene product] [ExTRI, GEREDB, NTNU.Curated; PMID 18809223]

Intercellular roles and location: ecm, extracellular, intracellular, ligand, secreted

Target: APOC4
Identifier: P55056
Protein name: Apolipoprotein C-IV